NDST1 mutation
KEGG variant 3340v1, Homo sapiens
Type: Loss of function
Gene: NDST1  N-deacetylase and N-sulfotransferase 1

Variations:
mutations; OmimVar: 600853

Networks:
Glycosaminoglycan biosynthesis (nt06029)

Diseases:
Autosomal recessive intellectual developmental disorder (H00768)

References:
Reuter MS et al. NDST1 missense mutations in autosomal recessive intellectual disability. Am J Med Genet A 164A:2753-63 (2014) PMID:25125150
